ATP6AP1L (Homo sapiens): relations recorded in Comparative Toxicogenomics Database
This database curates links between chemicals and genes. Its gene-to-gene pairs are inferred by rule, often only because both genes are linked to the same chemical, so the cited papers may not show a direct effect.

ATP6AP1L has its expression controlled by INS [PMID 28628672]; NOG [PMID 27188386].
ATP6AP1L is affected by (+)-catechin [PMID 24763279]; 2,2',4,4'-Tetrabromodiphenyl ether [PMID 19095052]; 2,2',5,5'-tetrachlorobiphenyl [PMID 36804509]; 3-isobutyl-1-methyl-7H-xanthine [PMID 28628672]; Copper [PMID 20971185]; aristolochic acid A [PMID 33212167]; benzo[a]pyrene [PMID 21839799, 27901495, 32234424]; bisphenol A [PMID 28628672, 31601247]; bisphenol F [PMID 28628672]; cadmium atom [PMID 35301059]; cyclosporin A [PMID 27989131]; dexamethasone [PMID 28628672]; dorsomorphin [PMID 27188386]; entinostat [PMID 27188386]; indometacin [PMID 28628672]; nickel atom [PMID 25583101]; pentanal [PMID 26079696]; phenylmercury acetate [PMID 26272509, 27188386]; rotenone [PMID 29955902]; sunitinib [PMID 31533062]; trichostatin A [PMID 24935251]; valproic acid [PMID 23179753, 26272509, 27188386, 28001369, 29154799].